Relations of Homo sapiens LINC02103 in Comparative Toxicogenomics Database, through Pathway Commons

LINC02103 is affected by benzo[e]pyrene [PMID 30157460]; methapyrilene [PMID 30157460]; sodium arsenite [PMID 29301061].